Organism: Rattus norvegicus
Source: miRTarBase
Content: experimentally tested microRNA to target interactions; genes are those of the organism named

Repressed targets with strong evidence (2):
- Rem1 (RRAD and GEM like GTPase 1): Luciferase reporter assay, qRT-PCR; PMID 25925428
- Nsun2 (NOP2/Sun RNA methyltransferase 2): qRT-PCR, Western blot; PMID 27539363

microRNA: rno-miR-132-5p
